# reticulon-4-interacting protein 1, mitochondrial
KEGG ortholog K23164
Symbol: RTN4IP1

Diseases
- Optic atrophy (H01020)

Functional classification
- KEGG Orthology (KO) > Brite Hierarchies > Protein families: genetic information processing > Mitochondrial biogenesis
- Mitochondrial biogenesis > Mitochondrial quality control factors > Mitochondrial respiratory chain complex assembly factors > Complex-I assembly factors

Genes in model organisms
- Homo sapiens (human): RTN4IP1
- Mus musculus (house mouse): Rtn4ip1
- Drosophila melanogaster (fruit fly): CG17221
- Caenorhabditis elegans (nematode): rad-8
- Arabidopsis thaliana (thale cress): AT3G15090
- Rattus norvegicus (rat): Rtn4ip1
- Danio rerio (zebrafish): rtn4ip1
- Oryza sativa japonica (Japanese rice): 4327011

References
- Hu WH et al. Identification and characterization of a novel Nogo-interacting mitochondrial protein (NIMP). J Neurochem 81:36-45 (2002) PMID:12067236
